Members of one enzyme class:

- arylsulfatase (type I). an aryl sulfate + H2O = a phenol + sulfate + H(+)
- steryl-sulfatase. dehydroepiandrosterone 3-sulfate + H2O = 3beta-hydroxyandrost-5-en-17-one + sulfate + H(+)
- glycosulfatase. D-glucose 6-sulfate + H2O = sulfate + D-glucose + H(+)
- N-acetylgalactosamine-6-sulfatase. Hydrolysis of the 6-sulfate groups of the N-acetyl-D-galactosamine 6-sulfate units of chondroitin sulfate and of the D-galactose 6-sulfate units of keratan sulfate
- Deleted entry
- choline-sulfatase. choline sulfate + H2O = choline + sulfate + H(+)
- cellulose-polysulfatase. Hydrolysis of the 2- and 3-sulfate groups of the polysulfates of cellulose and charonin
- cerebroside-sulfatase. an N-acyl-1-beta-D-(3-O-sulfo)-galactosyl-sphing-4-enine + H2O = a beta-D-galactosyl-(1<->1')-N-acylsphing-4-enine + sulfate + H(+)
- chondro-4-sulfatase. 4-deoxy-beta-D-gluc-4-enuronosyl-(1->3)-N-acetyl-D-galactosamine 4-sulfate + H2O = 4-deoxy-beta-D-gluc-4-enuronosyl-(1->3)-N-acetyl-D-galactosamine + sulfate + H(+)
- chondro-6-sulfatase. 4-deoxy-beta-D-gluc-4-enuronosyl-(1->3)-N-acetyl-D-galactosamine 6-sulfate + H2O = 4-deoxy-beta-D-gluc-4-enuronosyl-(1->3)-N-acetyl-D-galactosamine + sulfate + H(+)
- disulfoglucosamine-6-sulfatase. N(2),6-disulfo-D-glucosamine + H2O = N-sulfo-D-glucosamine + sulfate + H(+)
- N-acetylgalactosamine-4-sulfatase. Hydrolysis of the 4-sulfate groups of the N-acetyl-D-galactosamine 4-sulfate units of chondroitin sulfate and dermatan sulfate
- iduronate-2-sulfatase. Hydrolysis of the 2-sulfate groups of the L-iduronate 2-sulfate units of dermatan sulfate, heparan sulfate and heparin
- N-acetylglucosamine-6-sulfatase. Hydrolysis of the 6-sulfate groups of the N-acetyl-D-glucosamine 6-sulfate units of heparan sulfate and keratan sulfate
- N-sulfoglucosamine-3-sulfatase. Hydrolysis of the 3-sulfate groups of the N-sulfo-D-glucosamine 3-O-sulfate units of heparin
- monomethyl-sulfatase. monomethyl sulfate + H2O = methanol + sulfate + H(+)
- D-lactate-2-sulfatase. (R)-2-O-sulfolactate + H2O = (R)-lactate + sulfate + H(+)
- glucuronate-2-sulfatase. Hydrolysis of the 2-sulfate groups of the 2-O-sulfo-D-glucuronate residues of chondroitin sulfate, heparin and heparitin sulfate
- (R)-specific secondary-alkylsulfatase (type III). an (R)-secondary-alkyl sulfate + H2O = an (S)-secondary-alcohol + sulfate
- S-sulfosulfanyl-L-cysteine sulfohydrolase. (1) S-sulfosulfanyl-L-cysteinyl-[SoxY protein] + H2O = S-sulfanyl-L-cysteinyl-[SoxY protein] + sulfate + H(+). (2) S-(2-sulfodisulfanyl)-L-cysteinyl-[SoxY protein] + H2O = S-disulfanyl-L-cysteinyl-[SoxY protein] + sulfate + H(+)
- linear primary-alkylsulfatase. a primary linear alkyl sulfate ester + H2O = a primary alcohol + sulfate + H(+)
- branched primary-alkylsulfatase. 2-butyloctyl sulfate + H2O = 2-butyloctan-1-ol + sulfate + H(+)

These make up enzyme class EC 3.1.6.-: Hydrolases > Acting on ester bonds > Sulfuric ester hydrolases.
